IL4

Organism: Homo sapiens
Source: NetPath (Pathway Commons 12)

Steps (the source gives no order; links and order are inferred where one step's product is used by another):

Reaction 1: Transport
Moves between compartments (not named in the source): STAT6
PMID: 11127821, 16181056, 15695802, 19767084, 17200144
Next: step 2

Reaction 2: Acetylation
STAT6 => STAT6 {acetylated residue} [Nucleus]
Enzyme or catalyst: CREBBP:EP300 [Nucleus]
Where:
  CREBBP:EP300 = complex of CREBBP, EP300
PMID: 11509556

Reaction 3: Binding
Participants: BAD, BCL2L1
PMID: 11907096

Reaction 4: Binding
Participants: STAT6, NFKB1
PMID: 9584180, 9317131

Reaction 5: Binding
Participants: PTPN11, IRS2
PMID: 10358772, 11788580

Reaction 6: Binding
Participants: PTPN11, IRS1
PMID: 10358772, 11788580

Reaction 7: Binding
Participants: IRS2, GRB2
PMID: 19109239, 11384880, 10358772, 16030287, 11305324

Reaction 8: Binding
Participants: RASA1, DOK2
PMID: 10358772, 9697832

Reaction 9: Binding
Participants: SOCS5, IL4R
PMID: 19879803, 12242343

Reaction 10: Binding
Participants: STAT6
PMID: 17200144, 16181056

Reaction 11: Binding
Participants: CBL, PIK3R1:PIK3R2 [cytoplasm]
Where:
  PIK3R1:PIK3R2 = complex of PIK3R1, PIK3R2
PMID: 9414268, 10358772

Reaction 12: Transport
Moves between compartments (not named in the source): STAT5B
PMID: 17200144

Reaction 13: Transport
Moves between compartments (not named in the source): STAT3
PMID: 17200144

Reaction 14: Transport
Moves between compartments (not named in the source): STAT1
PMID: 17200144

Reaction 15: Transport
Moves between compartments (not named in the source): SND1
PMID: 15695802

Reaction 16: Binding
Participants: STAT6, NCOA3:EP300 [Nucleus]
Where:
  NCOA3:EP300 = complex of NCOA3, EP300
PMID: 15145939, 10373589

Reaction 17: Binding
Participants: SHC1, PLCG1
PMID: 10652211

Reaction 18: Binding
Participants: IL4R, SHC1
PMID: 10652211, 16030287

Reaction 19: Binding
Participants: CXCR4, ADRBK2 (GRK3)
PMID: 11668182

Reaction 20: Binding
Participants: CXCR4, PTK2
PMID: 11668182

Reaction 21: Binding
Participants: GRB2:SOS1 [cytoplasm], IRS1
Where:
  GRB2:SOS1 = complex of GRB2, SOS1
PMID: 10358772, 7862167

Reaction 22: Binding
Participants: PIK3R1:PIK3R2 [cytoplasm], IRS1
PMID: 10358772, 12503617, 7862167, 7499365, 11788580, 16030287

Reaction 23: Binding
Participants: GRB2, IRS1
PMID: 10358772, 8864852, 16030287, 7862167

Reaction 24: Binding
Participants: IL4R, JAK3
PMID: 12207328, 9181473

Reaction 25: Binding
Participants: FES, PIK3R2:PIK3R1 [cytoplasm]
Where:
  PIK3R2:PIK3R1 = complex of PIK3R2, PIK3R1
PMID: 8954948

Reaction 26: Binding
Participants: PIK3R2:PIK3R1 [cytoplasm], IRS2
PMID: 1334461, 10358772, 11384880, 19109239, 9181473, 16030287, 8954948

Reaction 27: Binding
Participants: PRKCZ, IL4R
PMID: 15526032

Reaction 28: Binding
Participants: PRKCZ, JAK1
PMID: 15526032, 16322752

Reaction 29: Binding
Participants: IL4R, JAK2
PMID: 8609418, 10358772

Reaction 30: Binding
Participants: PIK3R1:PIK3R2 [cytoplasm], PTPN6
PMID: 10358772, 9065461

Reaction 31: Binding
Participants: IL4R, PTPN11
PMID: 10358772, 11714803

Reaction 32: Binding
Participants: IL4R, PTPN6
PMID: 10358772, 11714803

Reaction 33: Binding
Participants: IL4R, INPP5D
PMID: 10358772, 11714803

Reaction 34: Binding
Participants: IL4R, IRS1
PMID: 8124718, 9181473

Reaction 35: Binding
Participants: IL4R, FES
PMID: 7518439, 8916957, 10358772

Reaction 36: Binding
Participants: IL4R, JAK1
PMID: 11127821, 12133952, 12242343

Reaction 37: Binding
Participants: CD40, IL4R
PMID: 12207328

Reaction 38: Binding
Participants: CEBPA, STAT6
PMID: 12234934, 9712049

Reaction 39: Binding
Participants: SHC1, INPP5D
PMID: 10358772, 10856136, 10891441

Reaction 40: Binding
Participants: STAT6
PMID: 17200144, 16181056

Reaction 41: Binding
Participants: STAT6, HIST3H3 (H3-4)
PMID: 11509556

Reaction 42: Binding
Participants: IL4, IL4R
PMID: 10850446, 8303077, 10219247

Reaction 43: Binding
Participants: IL2RG, IL4:IL4R [plasma membrane]
Where:
  IL4:IL4R = complex of IL4, IL4R
PMID: 8266078, 10856136

Reaction 44: Binding
Participants: IL2RG, IL4R
PMID: 8266078, 7721786, 12242343

Reaction 45: Binding
Participants: SHC1:INPP5D [cytoplasm], GRB2
Where:
  SHC1:INPP5D = complex of SHC1, INPP5D
PMID: 10891441

Reaction 46: Binding
Participants: PTPN11, GAB2
PMID: 9885561

Reaction 47: Binding
Participants: PIK3R2:PIK3R1 [cytoplasm], GAB2
PMID: 18759931, 10982827

Reaction 48: Binding
Participants: SYK, AKT1
PMID: 19783684

Reaction 49: Binding
Participants: STAT6, CREBBP:SND1 [Nucleus]
Where:
  CREBBP:SND1 = complex of CREBBP, SND1
PMID: 15695802

Reaction 50: Binding
Participants: SYK, PLCG2
PMID: 19783684

Reaction 51: Binding
Participants: IL4R, SYK
PMID: 19783684

Reaction 52: Binding
Participants: SHC1, GRB2
PMID: 8621475, 8063737

Reaction 53: Binding
Participants: MAPK1, STAT6
PMID: 17433443

Reaction 54: Binding
Participants: CEBPB, STAT6
PMID: 12234934, 9712049

Reaction 55: Binding
Participants: RELA, STAT6
PMID: 9584180

Reaction 56: Transport
Moves between compartments (not named in the source): PRKCD
PMID: 11594748

Reaction 57: Binding
Participants: IRS2, JAK3
PMID: 10358772, 7499365

Reaction 58: Binding
Participants: IRS1, JAK3
PMID: 10358772, 7499365

Reaction 59: Binding
Participants: IRS2, JAK1
PMID: 10358772, 7499365

Reaction 60: Binding
Participants: IRS1, JAK1
PMID: 10358772, 7499365

Reaction 61: Binding
Participants: SOCS3, JAK1
PMID: 10950967, 19638576

Reaction 62: Transport
Moves between compartments (not named in the source): NFKB1
PMID: 17027924, 15678501

Reaction 63: Binding
Participants: INPP5D, JAK3
PMID: 10358772, 10875931

Reaction 64: Binding
Participants: INPP5D, JAK1
PMID: 10358772, 10875931

Reaction 65: Binding
Participants: FES, JAK1
PMID: 20697558, 11160325

Reaction 66: Binding
Participants: RPS6KB1, PIK3R1:PIK3R2 [cytoplasm]
PMID: 10856136, 16030287

Reaction 67: Binding
Participants: IL13, IL4R
PMID: 7721786

Reaction 68: Binding
Participants: IL13RA1, IL4R
PMID: 16682236

Reaction 69: Transport
Moves between compartments (not named in the source): PRKCZ
PMID: 11594748

Reaction 70: Binding
Participants: SOCS1, JAK1
PMID: 10950967, 19638576

Reaction 71: Binding
Participants: IL2RG, JAK3
PMID: 7721895, 10856136

Reaction 72: Binding
Participants: IL4R, DOK2
PMID: 9697832, 10856136

Reaction 73: Binding
Participants: IL4R, IRS2
PMID: 10233717, 10856136, 8266078, 17200144

Reaction 74: Binding
Participants: IL4R, STAT6
PMID: 10358772, 16030287, 15661890

Reaction 75: Binding
Participants: PIK3R1:PIK3R2, PIK3CD:PIK3CA
Compartment: cytoplasm
Where:
  PIK3CD:PIK3CA = complex of PIK3CD, PIK3CA
PMID: 10358772, 9113989

Reaction 76: Binding
Participants: STAT6, ETS1
PMID: 15199062

Reaction 77: Phosphorylation
STAM => STAM {phosphorylated} [cytoplasm]

Reaction 78: Phosphorylation
IRS2 => IRS2 {phosphorylated} [cytoplasm]
Enzyme or catalyst: FES
PMID: 7721786, 10856136

Reaction 79: Phosphorylation
CXCR4 => CXCR4 {phosphorylated} [cytoplasm]

Reaction 80: Phosphorylation
BAD => BAD {O-phospho-L-serine at 75, O-phospho-L-serine at 99}

Reaction 81: Phosphorylation
NFKBIA => NFKBIA {phosphorylated} [cytoplasm]

Reaction 82: Phosphorylation
STAT6 => STAT6 {phosphorylated} [cytoplasm]

Reaction 83: Phosphorylation
BTK => BTK {phosphorylated} [cytoplasm]
Enzyme or catalyst: BTK
PMID: 9642236

Reaction 84: Phosphorylation
CHUK => CHUK {phosphorylated} [cytoplasm]

Reaction 85: Phosphorylation
STAT5B => STAT5B {phosphorylated} [cytoplasm]

Reaction 86: Phosphorylation
ATF2 => ATF2 {phosphorylated}
Enzyme or catalyst: MAPK14
PMID: 15728454, 11823524

Reaction 87: Phosphorylation
IRS2 => IRS2 {phosphorylated} [cytoplasm]

Reaction 88: Phosphorylation
RPS6KB1 => RPS6KB1 {O-phospho-L-threonine at 412} [cytoplasm]

Reaction 89: Phosphorylation
FYN => FYN {phosphorylated} [cytoplasm]

Reaction 90: Phosphorylation
STAT5A => STAT5A {phosphorylated} [cytoplasm]

Reaction 91: Phosphorylation
MAPK14 => MAPK14 {phosphorylated} [cytoplasm]

Reaction 92: Phosphorylation
FES => FES {phosphorylated} [cytoplasm]
Enzyme or catalyst: JAK1
PMID: 11160325

Reaction 93: Acetylation
HIST2H3C (H3C15) => HIST2H3C (H3C15) {acetylated residue} [Nucleus]
Enzyme or catalyst: CREBBP:EP300 [Nucleus]
PMID: 11509556

Reaction 94: Phosphorylation
JAK1 => JAK1 {phosphorylated} [cytoplasm]
Enzyme or catalyst: PRKCZ
PMID: 15526032, 16322752

Reaction 95: Phosphorylation
JAK1 => JAK1 {phosphorylated} [cytoplasm]

Reaction 96: Phosphorylation
IRS1 => IRS1 {phosphorylated} [cytoplasm]
Enzyme or catalyst: FES
PMID: 10856136

Reaction 97: Phosphorylation
CBL => CBL {phosphorylated} [cytoplasm]

Reaction 98: Phosphorylation
AKT1 => AKT1 {O-phospho-L-serine at 473, O-phospho-L-threonine at 308} [cytoplasm]

Reaction 99: Phosphorylation
STAT3 => STAT3 {phosphorylated} [cytoplasm]

Reaction 100: Phosphorylation
JAK2 => JAK2 {phosphorylated} [cytoplasm]

Reaction 101: Phosphorylation
MAPK11 => MAPK11 {phosphorylated} [cytoplasm]

Reaction 102: Phosphorylation
MAPK8 => MAPK8 {phosphorylated} [cytoplasm]

Reaction 103: Phosphorylation
IL4R => IL4R {phosphorylated} [cytoplasm]

Reaction 104: Phosphorylation
MAPK1 => MAPK1 {phosphorylated} [cytoplasm]

Reaction 105: Phosphorylation
STAT6 => STAT6 {phosphorylated} [cytoplasm]
Enzyme or catalyst: JAK1
PMID: 9045682

Reaction 106: Phosphorylation
INPP5D => INPP5D {phosphorylated} [cytoplasm]
Enzyme or catalyst: JAK1
PMID: 12204103, 10875931

Reaction 107: Phosphorylation
ATF2 => ATF2 {phosphorylated}
Enzyme or catalyst: MAPK11
PMID: 15728454, 11823524

Reaction 108: Phosphorylation
GAB2 => GAB2 {phosphorylated} [cytoplasm]

Reaction 109: Phosphorylation
JAK3 => JAK3 {phosphorylated} [cytoplasm]

Reaction 110: Phosphorylation
LCK => LCK {phosphorylated} [cytoplasm]

Reaction 111: Phosphorylation
ELK1 => ELK1 {phosphorylated} [cytoplasm]
Enzyme or catalyst: MAPK14
PMID: 15728454

Reaction 112: Phosphorylation
TYK2 => TYK2 {phosphorylated} [cytoplasm]

Reaction 113: Phosphorylation
IKBKB => IKBKB {phosphorylated} [cytoplasm]

Reaction 114: Phosphorylation
SHC1 => SHC1 {phosphorylated} [cytoplasm]

Reaction 115: Phosphorylation
MAPK3 => MAPK3 {phosphorylated} [cytoplasm]

Reaction 116: Phosphorylation
STAT1 => STAT1 {phosphorylated} [cytoplasm]

Reaction 117: Phosphorylation
SPI1 => SPI1 {phosphorylated}

Reaction 118: Phosphorylation
DOK2 => DOK2 {phosphorylated} [cytoplasm]

Reaction 119: Phosphorylation
IRS1 => IRS1 {phosphorylated} [cytoplasm]

Reaction 120: Phosphorylation
IL4R => IL4R {phosphorylated} [cytoplasm]
Enzyme or catalyst: JAK1
PMID: 10856136, 8804422, 9181473

Reaction 121: Phosphorylation
FES => FES {phosphorylated} [cytoplasm]
Enzyme or catalyst: JAK3
PMID: 11160325

Participating genes (73): AKT1, ATF2, BAD, BCL2L1, BTK, CBL, CD40, CEBPA, CEBPB, CHUK, CREBBP, CXCR4, DOK2, ELK1, EP300, ETS1, FES, FYN, GAB2, GRB2, GRK3, H3-4, H3C15, IKBKB, IL13, IL13RA1, IL2RG, IL4, IL4R, INPP5D, IRS1, IRS2, JAK1, JAK2, JAK3, LCK, MAPK1, MAPK11, MAPK14, MAPK3, MAPK8, NCOA3, NFKB1, NFKBIA, PIK3CA, PIK3CD, PIK3R1, PIK3R2, PLCG1, PLCG2, PRKCD, PRKCZ, PTK2, PTPN11, PTPN6, RASA1, RELA, RPS6KB1, SHC1, SND1, SOCS1, SOCS3, SOCS5, SOS1, SPI1, STAM, STAT1, STAT3, STAT5A, STAT5B, STAT6, SYK, TYK2